Organism: Drosophila grimshawi (Hawaiian fruit fly) (Idiomyia grimshawi)

Member: Elongation factor G, mitochondrial, gene mEFG1, UniProt B4JQM7
  Location: Mitochondrion
  Function: Mitochondrial GTPase that catalyzes the GTP-dependent ribosomal translocation step during translation elongation. During this step, the ribosome changes from the pre-translocational (PRE) to the post-translocational (POST) state as the newly formed A-site-bound peptidyl-tRNA and P-site-bound deacylated tRNA move to the P and E sites, respectively. Catalyzes the coordinated movement of the two tRNA molecules, the mRNA and conformational changes in the ribosome. Essential during development as it acts as a retrograde signal from mitochondria to the nucleus to slow down cell proliferation if mitochondrial energy output is low (By similarity).
  Evidence for the pathway: by sequence model

Pathway: polypeptide chain elongation (protein biosynthesis) in Drosophila grimshawi (Hawaiian fruit fly) (Idiomyia grimshawi).
